Organism: Homo sapiens
Source: CORUM
Cell line: Mesangial cells
Purification: coimmunoprecipitation
Reference: PMID 12057007

Subunits (2):
- RELA (RELA proto-oncogene, NF-kB subunit): Transcription factor p65
- STAT3 (signal transducer and activator of transcription 3): Signal transducer and activator of transcription 3

Complex: RELA-STAT3 complex
STAT3, via direct interactions with NF-kappaB p65, serves as a dominant-negative inhibitor of NF-kappaB activity to suppress indirectly cytokine induction of the iNOS promoter in mesangial cells(PMID:12057007)
Functions: DNA-binding transcription activator activity, RNA polymerase II-specific; regulation of cytokine activity
